# S2a-S4a:*-O3c:C1a+C1b-C1a+C1b
KEGG reaction class RC00639 (atom-type changes at the reaction centre, the different atoms and the matched atoms)

Substrate-product pairs:
  L-Methionine / L-Methionine S-oxide
  L-Methionine / L-Methionine (R)-S-oxide
  L-Methionine / L-Methionine (S)-S-oxide
  Peptide-L-methionine / Peptide-L-methionine (S)-S-oxide
  Peptide-L-methionine / Peptide-L-methionine (R)-S-oxide
  [F-actin]-L-methionine / [F-actin]-L-methionine-(R)-S-oxide

Reactions:
  L-Methionine + Thioredoxin disulfide + H2O <=> L-Methionine S-oxide + Thioredoxin (R02025)
  Peptide-L-methionine + Thioredoxin disulfide + H2O <=> Peptide-L-methionine (S)-S-oxide + Thioredoxin (R04120)
  L-Methionine + Thioredoxin disulfide + H2O <=> L-Methionine (S)-S-oxide + Thioredoxin (R07606)
  Peptide-L-methionine + Thioredoxin disulfide + H2O <=> Peptide-L-methionine (R)-S-oxide + Thioredoxin (R07607)
  L-Methionine + Thioredoxin disulfide + H2O <=> L-Methionine (R)-S-oxide + Thioredoxin (R07608)
  [F-actin]-L-methionine + NADPH + Oxygen + H+ <=> [F-actin]-L-methionine-(R)-S-oxide + NADP+ + H2O (R11425)

Pathways:
  Cysteine and methionine metabolism (rn00270)
  Metabolic pathways (rn01100)

Orthologs:
  L-methionine (R)-S-oxide reductase [EC:1.8.4.14] (K08968)
